Organism: Mus musculus
Source: Phospho.ELM

Substrates and sites (1):
- Marcks (myristoylated alanine rich protein kinase C substrate): S152 ETPKKKKKRFSFKKSFKLSGF; S156 KKKKRFSFKKSFKLSGFSFKK; S163 FKKSFKLSGFSFKKSKKESGE; PMID 8557118

Kinase or kinase group: PKN1 (protein kinase N1)
